protein NEDDylation

3 reactions in ModelSEED biochemistry, ordered through shared intermediates.

1. unnamed reaction (rxn40800): ATP + L-Cysteine-Desulfurases + N-Alkylglycine <=> PPi + AMP + S-NEDD8-yl-NEDD8-E1-L-cysteine. EC 6.2.1.r
2. unnamed reaction (rxn48299): S-NEDD8-yl-NEDD8-E1-L-cysteine <=> S-NEDD8-yl-NEDD8-E2-L-cysteine. EC 2.3.2.t
3. unnamed reaction (rxn46509): BCCP-monomers + S-NEDD8-yl-NEDD8-E2-L-cysteine <=> H+ + L-Cysteine-Desulfurases + PROTEIN-N-UBIQUITYL-LYSINE. EC 2.3.2.32

Classes: Protein Modification; Macromolecule Modification